Core pathways involved in glioblastoma multiforme
Targeting core (mutated) pathways of high-grade gliomas: challenges of intrinsic resistance and drug efflux. Fan Lin, et al. CNS Oncol. 2013 May;2(3):271-288. PMC6166529, Figure 5

The Rb pathway and a listing of some example drugs that have been developed to inhibit these pathways.

Possible Homo sapiens genes, matched automatically to the figure's text: CDK3, CDKL1, CDK2, CDK13, TP53, CDKL2, CDK1, CDK11B, CDK6, CDK4, CDK5, CDK10, CCNE2, CCND1, CDK16, CDK17, PIK3R5, PIK3R4, PIK3CA, CDKL5, CDK7, CDK15, CDK11A, MAPK1, MAPK3, CDKN2A, MDM2, HRAS, MAP2K1, MAP2K2, CDK18, CDK12, PIK3CB, CDK8, CDK9, CDK19, CDK20, CDKL4, CDKL3, PIK3R6, CCND2, E2F4, E2F7, E2F1, E2F2, CDK14, CCNE1, E2F8, PIK3CD, PIK3R3, AKT3, CCND3, MTOR, AKT1, E2F5, E2F6, ARAF, E2F3, RAF1, BRAF, PIK3CG, NRAS, AKT2, KRAS
